Curated chemical-gene interactions, Comparative Toxicogenomics Database
Organism: Sus scrofa

The compound results in decreased expression of protein:
- INS (PMID 7628956)

Compound: Chromium (MeSH D002857)
